Pathway figure: Schematic pathway for miRNA biosynthesis and the degradation of target mRNA
Paper: Molecular and Hormonal Regulation of Leaf Morphogenesis in Arabidopsis. Shahid Ali, et al. Int J Mol Sci. 2020 Jul;21(14):5132. PMC7404056, Figure 4
Possible Homo sapiens genes, matched automatically to the figure's text: SCAP, ARF4, ARF3, ADGRL1, HENMT1, TOE1, SCPEP1, FBXW7, SGPL1

Caption: A schematic pathway for miRNA biosynthesis and the degradation of target mRNA. (A) Primary miRNAs are formed by polymerase II that folds back to form a hairpin structure. Splicing and further processing in the nucleus include the interactive role of different proteins and the CAP-binding proteins CBP20 and CBP80. Further processing occurs by DCL1 and forms miRNA-miRNA* duplexes, which are methylated by HEN1 and transported to the cytoplasm. The mature miRNA is unwound to yield a 22-nt single-strand and incorporated into AGO1-containing RISC (RNA-induced silencing complex) and other regulatory proteins that directly inhibit the translation or cleavage of the target mRNA transcript. (B) Leaf development is a complex biological process with multiple regulatory networks regulated by miRNA and their target genes. The leaf development consists of different stages such as establishment, transition, modification, and senescence. The miRNAs play important roles in each stage. The miR160 and miR165/166 control leaf initiation; leaf polarity is determining by miR165/166 and miR390; leaf morphology is regulating by miR164 and miR319; phase initiation is determined by miR156 and miR172; leaf senescence is determined by miR164 and miR319 (the arrows indicate positive and T-shaped indicate negative regulation).
